Ritanserin
Rattus norvegicus, Comparative Toxicogenomics Database, MeSH D016713

Ritanserin results in increased expression of mRNA:
- Bdnf (PMID 12393228)
- Pdyn (PMID 9526047)

Ritanserin binds to protein:
- Htr2a (PMID 8937629)
